D-serine dehydratase (dsdA, b2366, UniProt P00926); also called D-serine deaminase, DSD

Organism: Escherichia coli K-12 MG1655
EC: 4.3.1.18
General function: Involved in D-serine ammonia-lyase activity
Specific function: D-serine = pyruvate + NH(3)

Reactions
D-Serine => Ammonium + Pyruvic acid (PMID 21988831)
D-Serine => Pyruvic acid + Ammonia (PMID 22102590)

Pathways
Glycine, serine and threonine metabolism (ec00260)

Metabolites
2-Aminoacrylic acid; Ammonia; Ammonium; D-Serine; Hydrogen ion; Pyruvic acid; Water

Gene Ontology
Function: ammonia-lyase activity; binding; carbon-nitrogen lyase activity; catalytic activity; cofactor binding; D-serine ammonia-lyase activity; lyase activity; pyridoxal phosphate binding
Process: cellular amino acid and derivative metabolic process; cellular amino acid metabolic process; cellular metabolic process; D-amino acid metabolic process; metabolic process

References
PMID 9278503, PMID 16738553, PMID 3053699, PMID 6343359, PMID 9222324, PMID 795658, PMID 9205837